Citric Acid Cycle in Escherichia coli ABU 83972
Subsystem of iECABU_c1320, a genome-scale metabolic model of Escherichia coli ABU 83972. It holds 14 reactions and 21 genes.

1. Fumarate reductase (FRD3), EC 1.3.99.1
   2-Demethylmenaquinol 8 + Fumarate -> 2-Demethylmenaquinone 8 + Succinate  (cytosol)
   Genes: frdD and frdC and frdB and frdA

2. Succinyl-CoA synthetase (ADP-forming) (SUCOAS), EC 6.2.1.5
   ATP + CoA + Succinate <-> ADP + Phosphate + Succinyl-CoA  (cytosol)
   Genes: sucC and sucD

3. Fumarase (FUM), EC 4.2.1.2
   Fumarate + H2O <-> L-Malate  (cytosol)
   Genes: fumA or fumC

4. Malate dehydrogenase (MDH), EC 1.1.1.37, 1.1.1.299
   L-Malate + NAD+ <-> H+ + NADH + Oxaloacetate  (cytosol)
   Genes: mdh

5. Citrate synthase (CS), EC 2.3.3.16, 2.3.3.1, 2.3.3.3
   Acetyl-CoA + H2O + Oxaloacetate -> Citrate + CoA + H+  (cytosol)
   Genes: gltA

6. Aconitase (half-reaction A, Citrate hydro-lyase) (ACONTa), EC 4.2.1.3
   Citrate <-> Cis-Aconitate + H2O  (cytosol)
   Genes: acnB or acnA

7. Aconitase (half-reaction B, Isocitrate hydro-lyase) (ACONTb), EC 4.2.1.3
   Cis-Aconitate + H2O <-> Isocitrate  (cytosol)
   Genes: acnB or acnA

8. Isocitrate dehydrogenase (NADP) (ICDHyr), EC 1.1.1.42
   Isocitrate + NADP+ <-> 2-Oxoglutarate + CO2 + NADPH  (cytosol)
   Genes: icdA

9. 2-Oxogluterate dehydrogenase (AKGDH), EC 1.2.1.52, 2.3.1.61, 1.8.1.4, 1.2.4.2
   2-Oxoglutarate + CoA + NAD+ -> CO2 + NADH + Succinyl-CoA  (cytosol)
   Genes: lpdA and sucA and sucB

10. Citrate lyase (CITL), EC 4.1.3.6
   Citrate -> Acetate + Oxaloacetate  (cytosol)
   Genes: (citF and citE and citD2) and citX

11. Malate oxidase (MOX), EC 1.1.5.4
   L-Malate + O2 <-> Hydrogen peroxide + Oxaloacetate  (cytosol)

12. Malate dehydrogenase (ubiquinone 8 as acceptor) (MDH2)
   L-Malate + Ubiquinone-8 -> Oxaloacetate + Ubiquinol-8  (cytosol)
   Genes: mqo

13. Malate dehydrogenase (menaquinone 8 as acceptor) (MDH3)
   L-Malate + Menaquinone 8 -> Menaquinol 8 + Oxaloacetate  (cytosol)
   Genes: mqo

14. Fumarate reductase (FRD2)
   Fumarate + Menaquinol 8 -> Menaquinone 8 + Succinate  (cytosol)
   Genes: frdD and frdC and frdB and frdA